# PdhR regulon

Organism: Enterobacter sp. 638
Source: RegPrecise 3
Regulator type: Transcription factor
Regulation mode: repressor
Size: 12 genes in 5 operons
Method: comparative genomics reconstruction; positions are relative to the first gene's start codon

Regulated operons:
Operon hemL
  Site: TATATTGATCATACAAATATT at -168 (score 3.8)
  hemL (Ent638_0694): Glutamate-1-semialdehyde aminotransferase (EC 5.4.3.8)
Operon Ent638_3064
  Site: AACAATGGTTTTACCAATTGG at -67 (score 5.7)
  Ent638_3064: stress-induced alternate pyruvate formate-lyase subunit
Operon Ent638_1624
  Site: AATTTTGGTATGACCAATGCG at -137 (score 6.1)
  Ent638_1624: NADH dehydrogenase
Operon Ent638_0899-Ent638_0898-Ent638_0897-Ent638_0896-Ent638_0895
  Site: AGCAATGGTTATACCAATTGC at -243 (score 5.1)
  Ent638_0899: cytochrome o ubiquinol oxidase subunit II
  Ent638_0898: cytochrome o ubiquinol oxidase subunit I
  Ent638_0897: cytochrome o ubiquinol oxidase subunit III
  Ent638_0896: cytochrome o ubiquinol oxidase subunit IV
  Ent638_0895: protoheme IX farnesyltransferase
Operon pdhR-aceE-aceF-lpdA
  Site: GAAATTGGTAAGACCAATTGA at -51 (score 6.7)
  pdhR (Ent638_0659): Transcriptional repressor for pyruvate dehydrogenase complex, GntR family
  aceE (Ent638_0660): Pyruvate dehydrogenase E1 component (EC 1.2.4.1)
  aceF (Ent638_0661): Dihydrolipoamide acetyltransferase component of pyruvate dehydrogenase complex (EC 2.3.1.12)
  lpdA (Ent638_0662): Dihydrolipoamide dehydrogenase of pyruvate dehydrogenase complex (EC 1.8.1.4) @ Dihydrolipoamide dehydrogenase (EC 1.8.1.4)

Biological process: Pyruvate metabolism
Effector: Pyruvate
Regulator family: GntR/Others
Regulator locus tag: Ent638_0659
Regulog: PdhR - Enterobacteriales
